# Trans-1,2-dihydrobenzene-1,2-diol dehydrogenase (gene DHDH, UniProt Q9UQ10, HMDBP00492, locus 19q13.3); also called D-xylose 1-dehydrogenase, D-xylose-NADP dehydrogenase, Dimeric dihydrodiol dehydrogenase, Hum2DD

Organism: Homo sapiens
Type: enzyme
EC: 1.3.1.20, 1.1.1.-, 1.1.1.120, 1.1.1.119, 1.1.1.115, 1.1.1.179
General function: Involved in catalytic activity
Domains: GFO_IDH_MocA (PF01408)

## Reactions
reaction R01430 (experimental data)
reaction R07015 (experimental data)

## Associated metabolites
NADP; NADPH; Pyrocatechol; trans-1,2-Dihydrobenzene-1,2-diol; D-Xylono-1,5-lactone; D-Xylose; Hydrogen Ion; 1,2-Dihydronaphthalene-1,2-diol; Naphthalene-1,2-diol

## Pathways
Metabolism of xenobiotics by cytochrome P450 (map00980); Pentose and glucuronate interconversions (map00040)

## Gene Ontology
Biological process: D-xylose catabolic process; carbohydrate metabolic process
Function: binding; catalytic activity; oxidoreductase activity
Molecular function: NAD(P)+ transhydrogenase activity; D-xylose 1-dehydrogenase (NADP+) activity; trans-1,2-dihydrobenzene-1,2-diol dehydrogenase activity; nucleotide binding; electron carrier activity
Process: metabolic process

## References
PMID 15489334, PMID 10477285